an arsenite-[arsenite methyltransferase] (cpd48620) in ModelSEED biochemistry

formula C9H12AsN3O6R6S3, charge 0; SMILES *N[C@@H](CS[As](SC[C@H](N*)C(=O)O*)SC[C@H](N*)C(=O)O*)C(=O)O*

MetaCyc Arsenite-Arsenite-Methyltranferase

Formed in:
- arsenic triglutathione + an [arsenite methyltransferase] <=> 3 GSH + 3 H+ + an arsenite-[arsenite methyltransferase] (rxn57833)
Consumed in:
- S-Adenosyl-L-methionine + Red-Thioredoxin + an arsenite-[arsenite methyltransferase] <=> S-Adenosyl-homocysteine + Ox-Thioredoxin + a methylarsenite-[arsenite methyltransferase] (rxn58112)